Organism: Dehalococcoides mccartyi (strain ATCC BAA-2100 / JCM 16839 / KCTC 5957 / BAV1)

Sub-pathway: glycine from L-serine
Step 1 of 1: Serine hydroxymethyltransferase, gene glyA (DehaBAV1_0413), UniProt A5FS31, EC 2.1.2.1
  (6R)-5,10-methylene-5,6,7,8-tetrahydrofolate + glycine + H2O = (6S)-5,6,7,8-tetrahydrofolate + L-serine [RHEA:15481]
  Cofactors: pyridoxal 5'-phosphate
  Location: Cytoplasm
  Function: Catalyzes the reversible interconversion of serine and glycine with tetrahydrofolate (THF) serving as the one-carbon carrier. This reaction serves as the major source of one-carbon groups required for the biosynthesis of purines, thymidylate, methionine, and other important biomolecules. Also exhibits THF-independent aldolase activity toward beta-hydroxyamino acids, producing glycine and aldehydes, via a retro-aldol mechanism.
  Evidence for the pathway: by sequence model

Pathway: glycine biosynthesis (amino-acid biosynthesis) in Dehalococcoides mccartyi (strain ATCC BAA-2100 / JCM 16839 / KCTC 5957 / BAV1).
